NUP85 (nucleoporin 85)
Homo sapiens, CollecTRI2

Regulator class: candidate transcription cofactor
Content: signed links from curated resources and from text mining of abstracts (ExTRI2); counts in brackets are statements of an increase or a decrease

Targets with no sign in the literature, given a positive sign by the database's default rules (2):
- CCR2 (C-C motif chemokine receptor 2): ExTRI2; PMID 21193048, 24128342
- CCR5 (C-C motif chemokine receptor 5): ExTRI2; PMID 21193048, 24128342
